Citronellates (cpd26734) in ModelSEED biochemistry

formula C10H17O2, charge -1, mass 170.0; SMILES CC(C)=CCCC(C)CC(=O)[O-]; InChIKey GJWSUKYXUMVMGX-UHFFFAOYSA-M

Synonyms: 3,7-dimethyl-6-octenoic acid; citronellate; citronellic acid; rhodinolic acid

MetaCyc Citronellates

Formed in:
- H2O + Acceptor + Citronellals <=> H+ + Citronellates + Donor-H2 (rxn22227, EC 1.1.-.-)
Consumed in:
- ATP + CoA + Citronellates <=> PPi + AMP + Citronellyl-CoA (rxn22228, EC 6.2.1.-)